Guanylyl cyclase-A
Class: catalytic receptor
Family: Transmembrane guanylyl cyclases
Genes: human NPR1; mouse Npr1; rat Npr1

Ligands:
Endogenous: brain natriuretic peptide [NPPB] (agonist, binding; human; PMID 8700153)
Endogenous: atrial natriuretic peptide [NPPA] (agonist, binding; human; PMID 8700153)
Endogenous: mutant ANP [NPPA] (agonist, selective; human; PMID 19729120, 32022596)
Dendroaspis natriuretic peptide (agonist, selective; pKd 9.7; human; PMID 16778132)
PL-3994 (agonist; pKi 8.0; rat; PMID 23154072)
PL-3994 (agonist, selective; pKi 9.0; human; PMID 23154072)
[125I]ANP (human) (agonist, non-selective; human)
cenderitide (agonist, selective; human; PMID 23272242)
compound 20 [PMID: 37522273] (agonist, selective; pEC50 6.3; human; PMID 37522273)
sANP (agonist, selective; human; PMID 8700153)
A-71915 (antagonist, selective; pKi 9.2-9.5; human; PMID 1680722)
HS-142-1 (antagonist, selective; human; PMID 1674870)
[Asu7,23']β-ANP-(7-28) (antagonist, selective; pKi 7.5; human; PMID 2542088)
anantin (antagonist, selective; human; PMID 1826288, 1849131)

Rank order of potency: atrial natriuretic peptide ≥ brain natriuretic peptide >> C-type natriuretic peptide (Human)